CIAO1
Type: protein
Organism: Homo sapiens
Identifier: O76071
Protein name: Probable cytosolic iron-sulfur protein assembly protein CIAO1

Targets:
- CIAO1 is a component of CIAO1-CIAO2A-CIAO3 cytosolic iron-sulfur protein assembly complex (complex). PMID 32222833
- CIAO1 is a component of CIAO2B cytosolic iron-sulfur protein assembly complex (complex). PMID 23585563